Reaction: 12-oxo-(9Z)-dodecenoate (MNXM114262) + (3Z)-hexenal (MNXM734892) = (13S)-hydroperoxy-(9Z,11E,15Z)-octadecatrienoate (MNXM732341)
Mass and charge balanced.
Compounds:
- 12-oxo-(9Z)-dodecenoate (MNXM114262; chebi:233515), C12H19O3, charge -1, SMILES O=CC/C=C\CCCCCCCC(=O)[O-]
- (3Z)-hexenal (MNXM734892; chebi:23292), C6H10O, charge 0, SMILES CC/C=C\CC=O
- (13S)-hydroperoxy-(9Z,11E,15Z)-octadecatrienoate (MNXM732341; chebi:58757), C18H29O4, charge -1, SMILES CC/C=C\C[C@@H](/C=C/C=C\CCCCCCCC(=O)[O-])OO

The same reaction in each source database:
- KEGG: 13(S)-HPOT <=> 12-Oxo-9(Z)-dodecenoic acid + 3-Hexenal
- MetaCyc: 13(S)-HpOTre => (9Z)-traumatin + (3Z)-hexenal
- ModelSEED: 13(S)-HPOT = 3-Hexenal + 12-Oxo-9(Z)-dodecenoic acid

Names: R07870; RXN-1345.d
EC numbers: 4.2.1.M17; 4.2.1.M19
Source identifiers: KEGG R07870, MetaCyc RXN-1345, ModelSEED rxn07660, ModelSEED rxn23667
MetaNetX MNXR111453
